ModelSEED model template for archaea, version 6. Each reaction is followed by the functional roles that bring it into a model.

NAD + CoA + Acetaldehyde <=> NADH + Acetyl-CoA + H+ (rxn00171; conditional)
  requires: Acetaldehyde dehydrogenase (acetylating) (EC 1.2.1.10) OR Acetaldehyde dehydrogenase (EC 1.2.1.10) OR Alcohol dehydrogenase (EC 1.1.1.1)
Acetyl-CoA + L-Phenylalanine => CoA + H+ + N-Acetyl-L-phenylalanine (rxn00492; conditional)
H2O + ATP + L-Phenylalanine => PPi + AMP + 2 H+ + D-Phenylalanine (rxn00485; conditional)
2-Oxoglutarate + D-Phenylalanine <=> Phenylpyruvate + D-Glutamate (rxn01156; conditional)
O2 + Phenylpyruvate => CO2 + 2-Hydroxyphenylacetate (rxn00999; conditional)
  requires: 4-hydroxyphenylpyruvate dioxygenase (EC 1.13.11.27)
O2 + L-Phenylalanine => H2O + CO2 + 2-Phenylacetamide (rxn00489; conditional)
L-Phenylalanine <=> NH3 + (E)-Cinnamate (rxn00495; conditional)
NADH + Acetate + 2 H+ + Benzoate <=> 2 H2O + NAD + (E)-Cinnamate (rxn01039; gapfilling)
H2O + Hippurate <=> Glycine + Benzoate (rxn01037; conditional)
L-Phenylalanine + H+ => CO2 + Phenethylamine (rxn00497; conditional)
  requires: Aromatic-L-amino-acid decarboxylase (EC 4.1.1.28)
H2O + O2 + Phenethylamine => NH3 + H2O2 + alpha-Tolualdehyde (rxn01903; conditional)
H2O + NAD + alpha-Tolualdehyde <=> NADH + H+ + PACT (rxn01840; conditional)
  requires: Phenylacetaldehyde dehydrogenase (EC 1.2.1.39)
ATP + CoA + PACT => PPi + AMP + 2 H+ + Phenylacetyl-CoA (rxn01842; conditional)
  requires: Phenylacetate-coenzyme A ligase (EC 6.2.1.30) PaaF OR Phenylacetate-coenzyme A ligase (EC 6.2.1.30)
L-Glutamine + Phenylacetyl-CoA => CoA + H+ + alpha-N-Phenylacetyl-L-glutamine (rxn01878; conditional)
Pyruvate + Acetaldehyde <=> 4-Hydroxy-2-oxovalerate (rxn00540; conditional)
  requires: 4-hydroxy-2-oxovalerate aldolase (EC 4.1.3.-) OR 4-hydroxy-2-oxovalerate aldolase (EC 4.1.3.39)
H2O + Oxopent-4-enoate => 4-Hydroxy-2-oxovalerate (rxn01893; conditional)
  requires: 2-keto-4-pentenoate hydratase (EC 4.2.1.-) OR 2-keto-4-pentenoate hydratase (EC 4.2.1.80)
NAD + PLCT <=> NADH + H+ + Phenylpyruvate (rxn00997; conditional)
H+ + Phenylpyruvate => CO2 + alpha-Tolualdehyde (rxn01003; conditional)
H2O + NADP + alpha-Tolualdehyde <=> NADPH + H+ + PACT (rxn01841; conditional)
H2O + H+ + 2-Phenylacetamide <=> NH3 + PACT (rxn01843; conditional)
  requires: Aliphatic amidase amiE (EC 3.5.1.4)
NADP + PLCT <=> NADPH + H+ + Phenylpyruvate (rxn00998; conditional)
Phenylpyruvate <=> enol-Phenylpyruvate (rxn01004; conditional)
S-Adenosyl-L-methionine + Caffeoyl-CoA <=> S-Adenosyl-homocysteine + H+ + Feruloyl-CoA (rxn01426; conditional)
H2O + H+ + Feruloyl-CoA <=> 4-Hydroxy-3-methoxyphenyl-beta-hydroxypropionyl-CoA (rxn04024; conditional)
  requires: trans-feruloyl-CoA hydratase (EC 4.2.1.101)
4-Hydroxy-3-methoxyphenyl-beta-hydroxypropionyl-CoA <=> Acetyl-CoA + H+ + Vanillin (rxn04025; conditional)
  requires: trans-feruloyl-CoA hydratase (EC 4.2.1.101)
Acetyl-CoA + 5 H+ + Succinyl-CoA => CoA + 3-Oxoadipyl-CoA (rxn00598; conditional)
  requires: diaminobutyrate acetyltransferase (EC 2.3.1.178) AND 3-oxoadipyl-CoA thiolase (EC 2.3.1.174)
NAD + 4 H+ + (3S)-3-Hydroxyadipyl-CoA <=> NADH + 3-Oxoadipyl-CoA (rxn04750; conditional)
  requires: Enoyl-CoA hydratase [isoleucine degradation] (EC 4.2.1.17) AND 3-hydroxyacyl-CoA dehydrogenase (EC 1.1.1.35)
NAD + 2-phenylethanol <=> NADH + H+ + alpha-Tolualdehyde (rxn01902; conditional)
NADH + O2 + H+ + Dihydro-3-coumaric acid => H2O + NAD + 2,3-Dihydroxyphenylpropanoate (rxn04601; conditional)
  requires: 3-(3-hydroxy-phenyl)propionate hydroxylase (EC 1.14.13.-) OR 3-(3-hydroxyphenyl)propanoate hydroxylase (EC 1.14.13.127)
O2 + 2,3-Dihydroxyphenylpropanoate => H+ + 2-Hydroxy-6-oxonona-2,4-diene-1,9-dioate (rxn03038; conditional)
  requires: 3-carboxyethylcatechol 2,3-dioxygenase (EC 1.13.11.16)
H2O + 2-Hydroxy-6-oxonona-2,4-diene-1,9-dioate => Succinate + H+ + Oxopent-4-enoate (rxn01895; conditional)
  requires: 2-hydroxy-6-ketonona-2,4-dienedioic acid hydrolase (EC 3.7.1.-) OR 2-hydroxy-6-oxonona-2,4-dienedioate hydrolase (EC 3.7.1.14) OR 2-hydroxy-6-oxo-6-phenylhexa-2,4-dienoate hydrolase (EC 3.7.1.-)
NADH + O2 + H+ + 3-Coumaric acid => H2O + NAD + 2,3-dihydroxicinnamic acid (rxn04602; conditional)
  requires: 3-(3-hydroxy-phenyl)propionate hydroxylase (EC 1.14.13.-) OR 3-(3-hydroxyphenyl)propanoate hydroxylase (EC 1.14.13.127) OR putative oxygenase
O2 + 2,3-dihydroxicinnamic acid => H+ + 2-Hydroxy-6-ketononatrienedioate (rxn04603; conditional)
  requires: 3-carboxyethylcatechol 2,3-dioxygenase (EC 1.13.11.16)
H2O + 2-Hydroxy-6-ketononatrienedioate => H+ + Fumarate + Oxopent-4-enoate (rxn04604; conditional)
  requires: 2-hydroxy-6-ketonona-2,4-dienedioic acid hydrolase (EC 3.7.1.-) OR 2-hydroxy-6-oxonona-2,4-dienedioate hydrolase (EC 3.7.1.14) OR 2-hydroxy-6-oxo-6-phenylhexa-2,4-dienoate hydrolase (EC 3.7.1.-)
S-Adenosyl-L-methionine + Cathine <=> S-Adenosyl-homocysteine + H+ + (+)-Pseudoephedrine (rxn12110; conditional)
S-Adenosyl-L-methionine + Norephedrine <=> S-Adenosyl-homocysteine + H+ + Ephedrine (rxn12112; conditional)
NAD + Ephedrine <=> NADH + 2 H+ + (R)-2-Methylimino-1-phenylpropan-1-ol (rxn02580; conditional)
CoA + 3-Oxo-5,6-dehydrosuberyl-CoA + H+ <=> Acetyl-CoA + 5-Carboxy-2-pentenoyl-CoA (rxn16680; conditional)
  requires: 1,2-epoxyphenylacetyl-CoA isomerase (EC 5.3.3.18) OR 3-oxo-5,6-dehydrosuberyl-CoA thiolase (EC 2.3.1.223)
Acetyl-CoA + D-Phenylalanine => CoA + H+ + N-Acetyl-D-phenylalanine (rxn02754; conditional)
NADH + Acetate + 2 H+ + 4-Hydroxybenzoate <=> 2 H2O + NAD + 4-Coumarate (rxn00970; gapfilling)
ATP + CoA + 4-Coumarate => PPi + AMP + H+ + 4-Coumaroyl-CoA (rxn01182; conditional)
NADH + H+ + (E)-Cinnamate <=> NAD + Phenylpropanoate (rxn01610; conditional)
NADH + O2 + H+ + Phenylpropanoate => NAD + cis-3-(3-carboxyethyl)-3,5-cyclohexadiene-1,2-diol (rxn04597; conditional)
  requires: 3-phenylpropionate dioxygenase, alpha subunit (EC 1.14.12.19) AND 3-phenylpropionate dioxygenase ferredoxin subunit AND 3-phenylpropionate dioxygenase ferredoxin--NAD(+) reductase component (EC 1.18.1.3) AND 3-phenylpropionate dioxygenase, beta subunit (EC 1.14.12.19)
NAD + cis-3-(3-carboxyethyl)-3,5-cyclohexadiene-1,2-diol <=> NADH + H+ + 2,3-Dihydroxyphenylpropanoate (rxn04599; conditional)
  requires: 2,3-dihydroxy-2,3-dihydro-phenylpropionate dehydrogenase (EC 1.3.1.-) OR 2,3-dihydroxy-2,3-dihydro-phenylpropionate dehydrogenase (EC 1.3.1.87)
NADPH + O2 + H+ + (E)-Cinnamate => H2O + NADP + 4-Coumarate (rxn01611; conditional)
NADPH + O2 + H+ + (E)-Cinnamate => H2O + NADP + trans-2-Hydroxycinnamate (rxn01612; conditional)
NAD + Melilotate <=> NADH + H+ + trans-2-Hydroxycinnamate (rxn02633; conditional)
NADH + O2 + H+ + Melilotate => H2O + NAD + 2,3-Dihydroxyphenylpropanoate (rxn02416; conditional)
  requires: melilotate 3-monooxygenase (EC 1.14.13.4)
NAD + CoA + Benzoylformate <=> NADH + CO2 + Benzoyl-CoA (rxn01772; conditional)
Glycine + Benzoyl-CoA => CoA + H+ + Hippurate (rxn01773; conditional)
NADH + O2 + PACT => H2O + NAD + 2-Hydroxyphenylacetate (rxn03783; conditional)
Glycine + Phenylacetyl-CoA => CoA + H+ + Phenylacetylglycine (rxn04073; conditional)
NADH + O2 + H+ + (E)-Cinnamate => NAD + cis-3-(3-Carboxyethenyl)-3,5-cyclohexadiene-1,2-diol (rxn04598; conditional)
  requires: 3-phenylpropionate dioxygenase ferredoxin subunit AND 3-phenylpropionate dioxygenase, beta subunit (EC 1.14.12.19) AND 3-phenylpropionate dioxygenase, alpha subunit (EC 1.14.12.19)
NAD + cis-3-(3-Carboxyethenyl)-3,5-cyclohexadiene-1,2-diol <=> NADH + H+ + 2,3-dihydroxicinnamic acid (rxn04600; conditional)
  requires: 2,3-dihydroxy-2,3-dihydro-phenylpropionate dehydrogenase (EC 1.3.1.-) OR 2,3-dihydroxy-2,3-dihydro-phenylpropionate dehydrogenase (EC 1.3.1.87)
H2O + 5-Carboxy-2-pentenoyl-CoA <=> H+ + (3S)-3-Hydroxyadipyl-CoA (rxn04751; conditional)
  requires: 2,3-dehydroadipyl-CoA hydratase (EC 4.2.1.17)
H2O + H+ + 2 Chinone + Phenylacetyl-CoA <=> 2 Quinol + Phenylglyoxylyl-CoA (rxn04999; conditional)
H2O + Phenylglyoxylyl-CoA => CoA + 2 H+ + Benzoylformate (rxn05047; conditional)
NADPH + O2 + H+ + Phenylacetyl-CoA => H2O + NADP + 2-(1,2-Epoxy-1,2-dihydrophenyl)acetyl-CoA (rxn16679; conditional)
  requires: 1,2-phenylacetyl-CoA epoxidase, subunit B (EC 1.14.13.149) AND 1,2-phenylacetyl-CoA epoxidase, subunit D (EC 1.14.13.149) AND 1,2-phenylacetyl-CoA epoxidase, subunit E (EC 1.14.13.149) AND 1,2-phenylacetyl-CoA epoxidase, subunit C (EC 1.14.13.149) AND 1,2-phenylacetyl-CoA epoxidase, subunit A (EC 1.14.13.149)

These steps belong to the pathway Phenylalanine metabolism.